Glycerol degradation via glycerol kinase pathway in Desulfovibrio desulfuricans (strain ATCC 27774 / DSM 6949 / MB)

Class: Polyol metabolism

Sub-pathway: sn-glycerol 3-phosphate from glycerol
Step 1 of 1: Glycerol kinase, gene glpK (Ddes_1347), UniProt B8J0H2, EC 2.7.1.30
  glycerol + ATP = sn-glycerol 3-phosphate + ADP + H(+) [RHEA:21644]
  Regulation: Inhibited by fructose 1,6-bisphosphate (FBP).
  Function: Key enzyme in the regulation of glycerol uptake and metabolism. Catalyzes the phosphorylation of glycerol to yield sn-glycerol 3-phosphate.
  Evidence for the pathway: by sequence model
